Curated chemical-gene interactions, Comparative Toxicogenomics Database (part 8 of 21)
Organism: Mus musculus

- [the compound co-treated with Diethylhexyl Phthalate co-treated with Tetrachlorodibenzodioxin co-treated with 2,4,5,2',4',5'-hexachlorobiphenyl] results in increased expression of CYP3A11 mRNA (PMID 30722647)
- [Dietary Fats co-treated with Dietary Sucrose] inhibits the reaction [[the compound co-treated with Diethylhexyl Phthalate co-treated with Tetrachlorodibenzodioxin co-treated with 2,4,5,2',4',5'-hexachlorobiphenyl] results in increased expression of CYP3A11 mRNA] (PMID 30722647)
- [Dietary Sucrose co-treated with Dietary Fats co-treated with the compound co-treated with Diethylhexyl Phthalate co-treated with Tetrachlorodibenzodioxin co-treated with 2,4,5,2',4',5'-hexachlorobiphenyl] results in decreased expression of CYP3A11 mRNA (PMID 30722647)
- [the compound co-treated with retinol acetate] results in increased expression of CYP4A10 mRNA (PMID 28123100)
- [Dietary Fats co-treated with the compound] results in decreased expression of CYP4A10 mRNA (PMID 36632902)
- [LRAT gene mutant form affects the susceptibility to [the compound co-treated with retinol acetate]] which results in increased expression of CYP4A10 mRNA (PMID 28123100)
- [Tetrachlorodibenzodioxin co-treated with 2,4,5,2',4',5'-hexachlorobiphenyl co-treated with Diethylhexyl Phthalate co-treated with the compound] results in increased expression of CYP4A10 mRNA (PMID 28433925)
- [Dietary Fats co-treated with the compound] results in decreased expression of CYP4A14 mRNA (PMID 36632902)
- [Tetrachlorodibenzodioxin co-treated with 2,4,5,2',4',5'-hexachlorobiphenyl co-treated with Diethylhexyl Phthalate co-treated with the compound] results in increased expression of CYP4A14 mRNA (PMID 28433925)
- [Tetrachlorodibenzodioxin co-treated with the compound co-treated with 2,4,5,2',4',5'-hexachlorobiphenyl co-treated with Diethylhexyl Phthalate] results in increased expression of CYP4A14 mRNA (PMID 23756648)
- [Tetrachlorodibenzodioxin co-treated with 2,4,5,2',4',5'-hexachlorobiphenyl co-treated with Diethylhexyl Phthalate co-treated with the compound] results in increased expression of CYP4A31 mRNA (PMID 28433925)
- [Tetrachlorodibenzodioxin co-treated with 2,4,5,2',4',5'-hexachlorobiphenyl co-treated with Diethylhexyl Phthalate co-treated with the compound] results in increased expression of CYP4A32 mRNA (PMID 28433925)
- [Tetrachlorodibenzodioxin co-treated with 2,4,5,2',4',5'-hexachlorobiphenyl co-treated with Diethylhexyl Phthalate co-treated with the compound] results in decreased expression of CYP4F14 mRNA (PMID 28433925)
- [Dietary Sucrose co-treated with Dietary Fats co-treated with the compound co-treated with Diethylhexyl Phthalate co-treated with Tetrachlorodibenzodioxin co-treated with 2,4,5,2',4',5'-hexachlorobiphenyl] results in decreased expression of CYP51 mRNA (PMID 30722647)
- [Tetrachlorodibenzodioxin co-treated with 2,4,5,2',4',5'-hexachlorobiphenyl co-treated with Diethylhexyl Phthalate co-treated with the compound] results in decreased expression of CYP51 mRNA (PMID 28433925)
- [the compound co-treated with Diethylhexyl Phthalate co-treated with Tetrachlorodibenzodioxin co-treated with 2,4,5,2',4',5'-hexachlorobiphenyl] results in increased expression of CYP7A1 mRNA (PMID 30722647)
- [Dietary Fats co-treated with the compound] results in increased expression of CYP7A1 mRNA (PMID 36632902)
- LHB protein affects the reaction [the compound results in increased expression of CYP7A1 mRNA] (PMID 17706920)
- [Tetrachlorodibenzodioxin co-treated with 2,4,5,2',4',5'-hexachlorobiphenyl co-treated with Diethylhexyl Phthalate co-treated with the compound] results in increased expression of CYP7A1 mRNA (PMID 28433925)
- [Tetrachlorodibenzodioxin co-treated with the compound co-treated with 2,4,5,2',4',5'-hexachlorobiphenyl co-treated with Diethylhexyl Phthalate co-treated with Dietary Fats] results in increased expression of CYP7A1 mRNA (PMID 23756648)
- [Vancomycin co-treated with Metronidazole co-treated with Ampicillin co-treated with Neomycin] inhibits the reaction [the compound results in increased expression of CYP7A1 protein] (PMID 37211107)
- [the compound co-treated with Tretinoin] results in decreased expression of DAB2 mRNA (PMID 30951980)
- [the compound co-treated with Tretinoin] results in decreased expression of DAD1 mRNA (PMID 30951980)
- SR9009 inhibits the reaction [the compound results in increased expression of DBP mRNA] (PMID 33297044)
- DCBLD2 mRNA alternative form affects the susceptibility to the compound (PMID 31020848)
- [the compound co-treated with Tretinoin] results in decreased expression of DCN mRNA (PMID 30951980)
- Acetylcysteine inhibits the reaction [[the compound co-treated with Dietary Fats co-treated with Cholesterol co-treated with Cholic Acid] results in increased expression of DDIT3 protein] (PMID 35622622)
- [the compound co-treated with Dietary Fats co-treated with Cholesterol co-treated with Cholic Acid] results in increased expression of DDIT3 protein (PMID 35622622)
- [the compound co-treated with Diethylhexyl Phthalate co-treated with diethyl phthalate co-treated with diisononyl phthalate co-treated with di-n-octyl phthalate co-treated with Dibutyl Phthalate co-treated with butylbenzyl phthalate co-treated with diisodecyl phthalate] results in increased expression of DDIT3 mRNA (PMID 37364641)
- DDIT3 protein results in increased susceptibility to the compound (PMID 12732195)
- Oleic Acid inhibits the reaction [[Palmitates co-treated with the compound] results in increased expression of DDIT3 mRNA] (PMID 32976987)
- Oleic Acid inhibits the reaction [[Palmitates co-treated with the compound] results in increased expression of DDIT3 protein] (PMID 32976987)
- [Palmitates co-treated with the compound] results in increased expression of DDIT3 mRNA (PMID 32976987)
- [Palmitates co-treated with the compound] results in increased expression of DDIT3 protein (PMID 32976987)
- [Streptozocin co-treated with the compound] results in increased expression of DDIT3 protein (PMID 29935216)
- Streptozocin promotes the reaction [the compound results in increased expression of DDIT3 mRNA] (PMID 29935216)
- sulforaphane inhibits the reaction [the compound results in increased expression of DDIT3 protein] (PMID 36670177)
- [the compound co-treated with Tretinoin] results in decreased expression of DDR2 mRNA (PMID 30951980)
- [Tetrachlorodibenzodioxin co-treated with the compound co-treated with 2,4,5,2',4',5'-hexachlorobiphenyl co-treated with Diethylhexyl Phthalate] inhibits the reaction [Dietary Fats results in increased expression of DGAT2 mRNA] (PMID 23756648)
- [Tetrachlorodibenzodioxin co-treated with 2,4,5,2',4',5'-hexachlorobiphenyl co-treated with Diethylhexyl Phthalate co-treated with the compound] results in decreased expression of DHCR7 mRNA (PMID 28433925)
- Acetylcysteine inhibits the reaction [the compound results in decreased expression of DHFR mRNA] (PMID 36315628)
- [potassium bromate co-treated with the compound] affects the expression of DIO3 mRNA (PMID 27082013)
- [XRCC6 gene mutant form results in increased susceptibility to potassium bromate] affects the reaction [[potassium bromate co-treated with the compound] affects the expression of DIO3 mRNA] (PMID 27082013)
- [the compound results in increased susceptibility to Estradiol] which results in increased expression of DKKL1 mRNA (PMID 27312807)
- HDAC2 protein affects the reaction [the compound results in decreased expression of DLG4 mRNA] (PMID 37372067)
- HDAC2 protein affects the reaction [the compound results in decreased expression of DLG4 protein] (PMID 37372067)
- [the compound co-treated with Tretinoin] results in decreased expression of DMRTC1C2 mRNA (PMID 30951980)
- [the compound co-treated with LIF protein] results in decreased expression of DNAH8 mRNA (PMID 30951980)
- Melatonin inhibits the reaction [the compound results in increased expression of DNM1L protein] (PMID 36549428)
- Drugs, Chinese Herbal inhibits the reaction [the compound results in increased expression of DNMT1 protein] (PMID 32488702)
- Fulvestrant inhibits the reaction [the compound results in decreased expression of DNMT1 mRNA] (PMID 22131059)
- Fulvestrant inhibits the reaction [the compound results in increased expression of DNMT1 mRNA] (PMID 30892605)
- Drugs, Chinese Herbal inhibits the reaction [the compound results in increased expression of DNMT3A protein] (PMID 32488702)
- Fulvestrant inhibits the reaction [the compound results in decreased expression of DNMT3A mRNA] (PMID 22131059)
- Drugs, Chinese Herbal inhibits the reaction [the compound results in increased expression of DNMT3B protein] (PMID 32488702)
- Fulvestrant inhibits the reaction [the compound results in decreased expression of DNMT3B mRNA] (PMID 22131059)
- Fulvestrant inhibits the reaction [the compound results in increased expression of DNMT3B mRNA] (PMID 30892605)
- [the compound co-treated with Stigmasterol] results in increased expression of DNMT3L mRNA (PMID 30245210)
- Fulvestrant inhibits the reaction [the compound results in decreased expression of DNMT3L mRNA] (PMID 22131059)
- NR1H4 gene mutant form inhibits the reaction [[the compound co-treated with Stigmasterol] results in increased expression of DNMT3L mRNA] (PMID 30245210)
- the compound results in increased expression of and affects the splicing of DOCK1 mRNA (PMID 37894381)
- [Dextran Sulfate co-treated with the compound] results in decreased expression of DPEP1 protein (PMID 35999755)
- [Dextran Sulfate co-treated with the compound] results in decreased expression of DPEP2 protein (PMID 35999755)
- [the compound co-treated with Tretinoin] results in decreased expression of DPM3 mRNA (PMID 30951980)
- the compound promotes the reaction [DRD1 protein results in increased susceptibility to Methamphetamine] (PMID 12617968)
- the compound promotes the reaction [Raclopride binds to DRD2 protein] (PMID 20169576)
- the compound inhibits the reaction [3,4,4a,10b-tetrahydro-4-propyl-2H,5H-(1)benzopyrano(4,3-b)-1,4-oxazin-9-ol binds to DRD3 protein] (PMID 15203435)
- the compound inhibits the reaction [7-hydroxy-2-N,N-dipropylaminotetralin results in increased activity of DRD3 protein] (PMID 15203435)
- [XRCC6 gene mutant form results in increased susceptibility to potassium bromate] affects the reaction [the compound affects the expression of DSC1 mRNA] (PMID 27082013)
- [the compound co-treated with Tretinoin] results in decreased expression of DSG2 mRNA (PMID 30951980)
- [the compound co-treated with LIF protein] results in decreased expression of DST mRNA (PMID 30951980)
- [the compound co-treated with LIF protein] results in increased expression of DUXBL1 mRNA (PMID 30951980)
- [the compound co-treated with LIF protein] results in decreased expression of DYNC1H1 mRNA (PMID 30951980)
- [Tetrachlorodibenzodioxin co-treated with 2,4,5,2',4',5'-hexachlorobiphenyl co-treated with Diethylhexyl Phthalate co-treated with the compound] results in decreased expression of EBP mRNA (PMID 28433925)
- [Tetrachlorodibenzodioxin co-treated with 2,4,5,2',4',5'-hexachlorobiphenyl co-treated with Diethylhexyl Phthalate co-treated with the compound] results in increased expression of ECI2 mRNA (PMID 28433925)
- [Tetrachlorodibenzodioxin co-treated with 2,4,5,2',4',5'-hexachlorobiphenyl co-treated with Diethylhexyl Phthalate co-treated with the compound] results in increased expression of ECI3 mRNA (PMID 28433925)
- [the compound co-treated with Tretinoin] results in decreased expression of EDNRA mRNA (PMID 30951980)
- [the compound co-treated with Tretinoin] results in decreased expression of EGFL6 mRNA (PMID 30951980)
- Acetylcysteine inhibits the reaction [the compound results in increased expression of EGLN1 mRNA] (PMID 36315628)
- Fulvestrant inhibits the reaction [the compound results in increased expression of EGR1 mRNA] (PMID 25461906)
- Fulvestrant inhibits the reaction [the compound results in increased expression of EGR1 protein] (PMID 25461906)
- Mifepristone inhibits the reaction [Progesterone inhibits the reaction [the compound results in increased expression of EGR1 mRNA]] (PMID 25461906)
- Progesterone inhibits the reaction [the compound results in increased expression of EGR1 mRNA] (PMID 25461906)
- U 0126 inhibits the reaction [the compound results in increased expression of EGR1 protein] (PMID 25461906)
- [XRCC6 gene mutant form results in increased susceptibility to potassium bromate] affects the reaction [the compound affects the expression of EGR4 mRNA] (PMID 27082013)
- [Dextran Sulfate co-treated with the compound] results in decreased expression of EHD4 protein (PMID 35999755)
- Melatonin inhibits the reaction [the compound results in increased phosphorylation of EIF2A protein] (PMID 38538260)
- Melatonin inhibits the reaction [the compound results in increased phosphorylation of EIF2AK3 protein] (PMID 38538260)
- sulforaphane inhibits the reaction [the compound results in increased phosphorylation of EIF2S1 protein] (PMID 36670177)
- [the compound co-treated with LIF protein] affects the expression of EIF3J1 mRNA (PMID 30951980)
- [the compound co-treated with Tretinoin] results in increased expression of EIF3J1 mRNA (PMID 30951980)
- [the compound co-treated with Tretinoin] results in decreased expression of EMILIN1 mRNA (PMID 30951980)
- [the compound co-treated with Tretinoin] results in decreased expression of EMP1 mRNA (PMID 30951980)
- [Dextran Sulfate co-treated with the compound] results in increased expression of ENO3 protein (PMID 35999755)
- [the compound co-treated with Tretinoin] results in decreased expression of ENPP1 mRNA (PMID 30951980)
- [the compound co-treated with Tretinoin] results in decreased expression of EPCAM mRNA (PMID 30951980)
- [Tetrachlorodibenzodioxin co-treated with 2,4,5,2',4',5'-hexachlorobiphenyl co-treated with Diethylhexyl Phthalate co-treated with the compound] results in increased expression of EPHX1 mRNA (PMID 28433925)
- [Tetrachlorodibenzodioxin co-treated with 2,4,5,2',4',5'-hexachlorobiphenyl co-treated with Diethylhexyl Phthalate co-treated with the compound] results in increased expression of EPHX2 mRNA (PMID 28433925)
- [the compound co-treated with LIF protein] results in decreased expression of EPPK1 mRNA (PMID 30951980)
- [ERBB2 protein results in increased susceptibility to the compound] which results in increased expression of FOXP3 protein (PMID 38892447)
- [ERBB2 protein results in increased susceptibility to the compound] which results in increased expression of MKI67 protein (PMID 38892447)
- [ERBB2 protein results in increased susceptibility to the compound] which results in increased expression of PDCD1 protein (PMID 38892447)
- [ERBB2 protein results in increased susceptibility to the compound] which results in increased expression of PECAM1 protein (PMID 38892447)
- [the compound co-treated with Diethylhexyl Phthalate co-treated with diethyl phthalate co-treated with diisononyl phthalate co-treated with di-n-octyl phthalate co-treated with Dibutyl Phthalate co-treated with butylbenzyl phthalate co-treated with diisodecyl phthalate] results in increased expression of ERN1 mRNA (PMID 37364641)
- [the compound co-treated with Diethylhexyl Phthalate co-treated with diethyl phthalate co-treated with diisononyl phthalate co-treated with di-n-octyl phthalate co-treated with Dibutyl Phthalate co-treated with butylbenzyl phthalate co-treated with diisodecyl phthalate] results in increased expression of ERN1 protein (PMID 37364641)
- Melatonin inhibits the reaction [the compound results in increased phosphorylation of ERN1 protein] (PMID 38538260)
- 2-(2-amino-3-methoxyphenyl)-4H-1-benzopyran-4-one inhibits the reaction [the compound results in increased phosphorylation of ESR1 protein] (PMID 21813366)
- 4-(6-bromo-1,3-benzodioxol-5-yl)-3a,4,5,9b-3H-cyclopenta(c)quinoline inhibits the reaction [the compound results in increased phosphorylation of ESR1 protein] (PMID 21813366)
- Acetylcysteine inhibits the reaction [the compound results in increased phosphorylation of ESR1 protein] (PMID 39260547)
- the compound binds to and affects the folding of ESR1 protein mutant form (PMID 27721470)
- the compound binds to and results in decreased activity of ESR1 protein (PMID 22494775)
- the compound binds to and results in increased activity of ESR1 protein (PMID 20209442, 22494775)
- [the compound co-treated with Diethylhexyl Phthalate co-treated with Dibutyl Phthalate co-treated with butylbenzyl phthalate co-treated with diethyl phthalate co-treated with di-n-octyl phthalate co-treated with diisodecyl phthalate co-treated with diisononyl phthalate] results in increased expression of ESR1 protein (PMID 35739755)
- [the compound co-treated with Diethylhexyl Phthalate co-treated with diethyl phthalate co-treated with diisononyl phthalate co-treated with di-n-octyl phthalate co-treated with Dibutyl Phthalate co-treated with butylbenzyl phthalate co-treated with diisodecyl phthalate] results in increased expression of ESR1 protein (PMID 37364641)
- [the compound co-treated with Fulvestrant] results in increased expression of ESR1 mRNA (PMID 12927369)
- [the compound co-treated with Stigmasterol] results in increased expression of ESR1 mRNA (PMID 30245210)
- [the compound co-treated with Tetrachlorodibenzodioxin co-treated with 2,4,5,2',4',5'-hexachlorobiphenyl co-treated with Diethylhexyl Phthalate] affects the reaction [[Dietary Fats co-treated with Sucrose] affects the expression of ESR1 protein] (PMID 25909471)
- the compound inhibits the reaction [Estradiol results in increased expression of ESR1 mRNA] (PMID 28476547)
- the compound inhibits the reaction [Fulvestrant results in increased expression of ESR1 mRNA] (PMID 30061528)
- the compound inhibits the reaction [Streptozocin results in decreased expression of ESR1 mRNA] (PMID 24781736)
- the compound promotes the reaction [ESR1 protein binds to HOXA10 promoter] (PMID 20181937)
- the compound results in increased expression of and results in increased phosphorylation of ESR1 protein (PMID 32353937)
- [the compound results in increased phosphorylation of ESR1 protein] which results in increased activity of Estradiol (PMID 21813366)
- Dietary Fats promotes the reaction [the compound results in increased expression of ESR1 mRNA] (PMID 23493373)
- [Dietary Sucrose co-treated with Dietary Fats co-treated with the compound co-treated with Diethylhexyl Phthalate co-treated with Tetrachlorodibenzodioxin co-treated with 2,4,5,2',4',5'-hexachlorobiphenyl] affects the expression of ESR1 mRNA (PMID 30722647)
- Drugs, Chinese Herbal inhibits the reaction [the compound affects the expression of ESR1 mRNA] (PMID 32488702)
- Drugs, Chinese Herbal inhibits the reaction [the compound affects the expression of ESR1 protein] (PMID 32488702)
- ESR1 affects the reaction [the compound results in increased expression of FOS mRNA] (PMID 21813366)
- ESR1 protein affects the reaction [the compound results in increased expression of INS2 protein] (PMID 18446233)
- ESR1 protein promotes the reaction [the compound results in increased expression of GNRH1 mRNA] (PMID 24532816)
- ESR1 protein promotes the reaction [the compound results in increased expression of LHB mRNA] (PMID 24532816)
- ESR1 protein promotes the reaction [the compound results in increased phosphorylation of and results in increased activity of IGF1R protein] (PMID 10965916)
- ESR1 protein results in increased susceptibility to the compound (PMID 37855322)
- Flavonoids inhibits the reaction [the compound results in decreased expression of ESR1 mRNA] (PMID 36966614)
- FOS protein affects the reaction [the compound results in increased phosphorylation of ESR1 protein] (PMID 23274518)
- Fulvestrant inhibits the reaction [the compound results in increased activity of ESR1 protein] (PMID 26944108)
- Fulvestrant promotes the reaction [the compound results in decreased expression of ESR1 protein] (PMID 12927369)
- [NR1H4 gene mutant form affects the susceptibility to the compound] which results in increased expression of ESR1 mRNA (PMID 30245210)
- NR1H4 gene mutant form inhibits the reaction [[the compound co-treated with Stigmasterol] results in increased expression of ESR1 mRNA] (PMID 30245210)
- RTKI cpd inhibits the reaction [the compound results in increased phosphorylation of ESR1 protein] (PMID 21813366)
- [Tetrachlorodibenzodioxin co-treated with 2,4,5,2',4',5'-hexachlorobiphenyl co-treated with Diethylhexyl Phthalate co-treated with the compound co-treated with Dietary Fats co-treated with Dietary Sucrose] results in decreased expression of ESR1 mRNA (PMID 32784060)
- [Tetrachlorodibenzodioxin co-treated with 2,4,5,2',4',5'-hexachlorobiphenyl co-treated with Diethylhexyl Phthalate co-treated with the compound] results in increased expression of ESR1 mRNA (PMID 29175711)
- [Tetrachlorodibenzodioxin co-treated with the compound co-treated with 2,4,5,2',4',5'-hexachlorobiphenyl co-treated with Diethylhexyl Phthalate co-treated with Dietary Fats] results in increased expression of ESR1 mRNA (PMID 23756648)
- [Tetrachlorodibenzodioxin co-treated with the compound co-treated with 2,4,5,2',4',5'-hexachlorobiphenyl co-treated with Diethylhexyl Phthalate] inhibits the reaction [Dietary Fats results in increased expression of ESR1 mRNA] (PMID 23756648)
- [Tetrachlorodibenzodioxin co-treated with the compound co-treated with 2,4,5,2',4',5'-hexachlorobiphenyl co-treated with Diethylhexyl Phthalate] inhibits the reaction [Dietary Fats results in increased expression of ESR1 protein] (PMID 23756648)
- [the compound co-treated with Diethylhexyl Phthalate co-treated with Dibutyl Phthalate co-treated with butylbenzyl phthalate co-treated with diethyl phthalate co-treated with di-n-octyl phthalate co-treated with diisodecyl phthalate co-treated with diisononyl phthalate] results in increased expression of ESR2 protein (PMID 35739755)
- [the compound co-treated with Diethylhexyl Phthalate co-treated with diethyl phthalate co-treated with diisononyl phthalate co-treated with di-n-octyl phthalate co-treated with Dibutyl Phthalate co-treated with butylbenzyl phthalate co-treated with diisodecyl phthalate] results in increased expression of ESR2 protein (PMID 37364641)
- [the compound co-treated with Ovalbumin] results in decreased expression of ESR2 mRNA (PMID 31788436)
- the compound inhibits the reaction [Estradiol results in increased expression of ESR2 mRNA] (PMID 28476547)
- the compound inhibits the reaction [Ovalbumin results in decreased expression of ESR2 mRNA] (PMID 29737898)
- the compound inhibits the reaction [Streptozocin results in decreased expression of ESR2 mRNA] (PMID 24781736)
- the compound inhibits the reaction [Streptozocin results in decreased expression of ESR2 protein] (PMID 35051763)
- [diethyl phthalate co-treated with Dibutyl Phthalate co-treated with butylbenzyl phthalate co-treated with diisodecyl phthalate co-treated with bis(2-propylheptyl)phthalate co-treated with the compound co-treated with 3,5,6-trichloro-2-pyridinol co-treated with 3-phenoxybenzoic acid co-treated with Dichlorodiphenyl Dichloroethylene] results in increased expression of ESR2 mRNA (PMID 32518293)
- Drugs, Chinese Herbal inhibits the reaction [the compound results in increased expression of ESR2 protein] (PMID 32488702)
- ESR2 promotes the reaction [the compound results in increased secretion of INS1 protein] (PMID 22347437)
- ESR2 protein affects the reaction [the compound results in decreased expression of KCNB2 mRNA] (PMID 31250031)
- ESR2 protein affects the reaction [the compound results in decreased expression of KCNIP1 mRNA] (PMID 31250031)
- ESR2 protein affects the reaction [the compound results in decreased expression of KCNMA1 mRNA] (PMID 31250031)
- ESR2 protein affects the reaction [the compound results in decreased expression of SCN9A mRNA] (PMID 31250031)
- ESR2 protein affects the reaction [the compound results in increased secretion of TGFB1 protein] (PMID 35051763)
- ESR2 protein affects the reaction [the compound results in increased secretion of VEGFA protein] (PMID 35051763)
- ESR2 protein alternative form inhibits the reaction [the compound results in increased expression of ESR2 protein] (PMID 27634370)
- Flavonoids inhibits the reaction [the compound results in increased expression of ESR2 mRNA] (PMID 36966614)
- Fulvestrant inhibits the reaction [[[INS protein co-treated with 1-Methyl-3-isobutylxanthine co-treated with Dexamethasone] co-treated with the compound] results in increased activity of ESR2 protein] (PMID 26944108)
- [[INS protein co-treated with 1-Methyl-3-isobutylxanthine co-treated with Dexamethasone] co-treated with the compound] results in increased activity of ESR2 protein (PMID 26944108)
- NCOA1 protein promotes the reaction [the compound results in increased expression of ESR2 protein] (PMID 27634370)
- NCOA2 protein promotes the reaction [the compound results in increased expression of ESR2 protein] (PMID 27634370)
- [Tetrachlorodibenzodioxin co-treated with 2,4,5,2',4',5'-hexachlorobiphenyl co-treated with Diethylhexyl Phthalate co-treated with the compound co-treated with Dietary Fats co-treated with Dietary Sucrose] results in decreased expression of ESR2 mRNA (PMID 32784060)
- [Tetrachlorodibenzodioxin co-treated with 2,4,5,2',4',5'-hexachlorobiphenyl co-treated with Diethylhexyl Phthalate co-treated with the compound] results in decreased expression of ESR2 mRNA (PMID 32784060)
- Vitamin B 6 inhibits the reaction [the compound results in decreased expression of ESR2 mRNA] (PMID 32960947)
- [Tetrachlorodibenzodioxin co-treated with 2,4,5,2',4',5'-hexachlorobiphenyl co-treated with Diethylhexyl Phthalate co-treated with the compound] results in increased expression of ESRRA mRNA (PMID 28433925)
- [Dietary Fats co-treated with the compound] results in decreased expression of ETNK2 mRNA (PMID 36632902)
- LHB protein affects the reaction [the compound results in decreased expression of EVX2 mRNA] (PMID 17706920)
- [Dextran Sulfate co-treated with the compound] results in decreased expression of F11 protein (PMID 35999755)
- [the compound co-treated with Tretinoin] results in decreased expression of F3 mRNA (PMID 30951980)
- [Tetrachlorodibenzodioxin co-treated with 2,4,5,2',4',5'-hexachlorobiphenyl co-treated with Diethylhexyl Phthalate co-treated with the compound] results in decreased expression of FABP12 mRNA (PMID 28433925)
- [1-Methyl-3-isobutylxanthine co-treated with the compound co-treated with INS1 protein] results in increased expression of FABP4 mRNA (PMID 39842701)
- 2-(4-morpholinyl)-8-phenyl-4H-1-benzopyran-4-one inhibits the reaction [the compound results in increased expression of FABP4 mRNA] (PMID 15659569)
- 2-chloro-5-nitrobenzanilide inhibits the reaction [[the compound co-treated with 1-Methyl-3-isobutylxanthine co-treated with INS protein] results in increased expression of FABP4 mRNA] (PMID 27273607)
- 2-chloro-5-nitrobenzanilide inhibits the reaction [[the compound co-treated with 1-Methyl-3-isobutylxanthine co-treated with INS protein] results in increased expression of FABP4 protein] (PMID 27273607)
- [the compound co-treated with 1-Methyl-3-isobutylxanthine co-treated with INS protein] results in increased expression of FABP4 mRNA (PMID 27273607)
- [the compound co-treated with 1-Methyl-3-isobutylxanthine co-treated with INS protein] results in increased expression of FABP4 protein (PMID 27273607)
- the compound inhibits the reaction [[INS protein co-treated with Dexamethasone co-treated with 1-Methyl-3-isobutylxanthine] results in increased expression of FABP4 mRNA] (PMID 22197818)
- the compound promotes the reaction [Dexamethasone results in increased expression of FABP4 protein] (PMID 25068083)
- the compound promotes the reaction [NR3C1 protein results in increased expression of FABP4 mRNA] (PMID 25068083)
- [Dietary Sucrose co-treated with Dietary Fats co-treated with the compound co-treated with Diethylhexyl Phthalate co-treated with Tetrachlorodibenzodioxin co-treated with 2,4,5,2',4',5'-hexachlorobiphenyl] results in increased expression of FABP4 mRNA (PMID 30722647)
- INS1 protein affects the reaction [the compound results in increased expression of FABP4 mRNA] (PMID 25068083)
- INS1 protein affects the reaction [the compound results in increased expression of FABP4 protein] (PMID 25068083)
- Mifepristone inhibits the reaction [the compound results in increased expression of FABP4 mRNA] (PMID 27145005)
- [1-Methyl-3-isobutylxanthine co-treated with the compound co-treated with INS protein] results in increased expression of FASN protein (PMID 26820058)
- [the compound co-treated with 1-Methyl-3-isobutylxanthine co-treated with Dexamethasone co-treated with INS protein] results in increased expression of FASN mRNA (PMID 30665118)
- [the compound co-treated with Diethylhexyl Phthalate co-treated with Dibutyl Phthalate co-treated with butylbenzyl phthalate co-treated with diethyl phthalate co-treated with di-n-octyl phthalate co-treated with diisodecyl phthalate co-treated with diisononyl phthalate] results in increased expression of FASN mRNA (PMID 35739755)
- [the compound metabolite co-treated with 1-Methyl-3-isobutylxanthine co-treated with Dexamethasone co-treated with INS protein] results in increased expression of FASN mRNA (PMID 30665118)
- the compound promotes the reaction [Dietary Fats results in increased expression of FASN mRNA] (PMID 33265944)
- SREBF1 mRNA promotes the reaction [the compound results in increased expression of FASN mRNA] (PMID 27502578)
- SREBF2 mRNA promotes the reaction [the compound results in increased expression of FASN mRNA] (PMID 27502578)

Compound: bisphenol A (MeSH C006780)
